Pyrimidine metabolism in Corynebacterium striatum
Subsystem of iCstr1116FB23 (BioModels MODEL2304270004), a genome-scale metabolic model of Corynebacterium striatum. It holds 39 reactions and 35 genes.

1. Carbamoyl-phosphate synthase (glutamine-hydrolysing) (CBPS), EC 6.3.5.5
   2 ATP + L-Glutamine + H2O + Bicarbonate → 2 ADP + Carbamoyl phosphate + L-Glutamate + 2 H+ + Phosphate  (default)
   Genes: I6I73_01790 and I6I73_01795

2. Aspartate carbamoyltransferase (ASPCT), EC 2.1.3.2
   L-Aspartate + Carbamoyl phosphate → N-Carbamoyl-L-aspartate + H+ + Phosphate  (default)
   Genes: I6I73_01805

3. Dihydroorotase (DHORTS), EC 3.5.2.3
   (S)-Dihydroorotate + H2O ⇌ N-Carbamoyl-L-aspartate + H+  (default)
   Genes: I6I73_01800

4. Cytidylate kinase (CMP) (CYTK1), EC 2.7.4.14, 2.7.4.25
   ATP + CMP ⇌ ADP + CDP  (default)
   Genes: I6I73_01150

5. Nucleoside-diphosphate kinase (ATP:CDP) (NDPK3), EC 2.7.4.6
   ATP + CDP ⇌ ADP + CTP  (default)
   Genes: I6I73_10695

6. Nucleoside-triphosphatase (CTP) (NTP5), EC 3.6.1.15, 3.6.1.5
   CTP + H2O → CDP + H+ + Phosphate  (default)
   Genes: I6I73_10085 or I6I73_04170

7. Ribonucleoside-diphosphate reductase (CDP) (RNDR3), EC 1.17.4.1
   CDP + Reduced thioredoxin → DCDP + H2O + Oxidized thioredoxin  (default)
   Genes: I6I73_07905 or I6I73_08535 or I6I73_10005 or I6I73_10600 or (I6I73_10010 and I6I73_10020) or (I6I73_10010 and I6I73_10590)

8. Cytidylate kinase (dCMP) (CYTK2), EC 2.7.4.13, 2.7.4.14, 2.7.4.25
   ATP + DCMP ⇌ ADP + DCDP  (default)
   Genes: I6I73_01150

9. Nucleoside-diphosphate kinase (ATP:dCDP) (NDPK7), EC 2.7.4.6
   ATP + DCDP ⇌ ADP + DCTP  (default)
   Genes: I6I73_10695

10. DCTP deaminase (DCTPD), EC 3.5.4.13
   DCTP + H2O + H+ → DUTP + Ammonium  (default)
   Genes: I6I73_09005

11. DUTP diphosphatase (DUTPDP), EC 3.6.1.-, 3.6.1.23, 3.6.1.9
   DUTP + H2O → DUMP + H+ + Diphosphate  (default)
   Genes: I6I73_00520 or I6I73_03180

12. 5'-nucleotidase (dUMP) (NTD1), EC 3.1.3.5, 3.1.3.89
   DUMP + H2O → Deoxyuridine + Phosphate  (default)
   Genes: I6I73_07715

13. Thymidylate synthase (TMDS), EC 2.1.1.45
   DUMP + 5,10-Methylenetetrahydrofolate → 7,8-Dihydrofolate + DTMP  (default)
   Genes: I6I73_03755

14. DTMP kinase (DTMPK), EC 2.7.4.12, 2.7.4.13, 2.7.4.9
   ATP + DTMP ⇌ ADP + DTDP  (default)
   Genes: I6I73_04220

15. Nucleoside-diphosphate kinase (ATP:dTDP) (NDPK4), EC 2.7.4.6
   ATP + DTDP ⇌ ADP + DTTP  (default)
   Genes: I6I73_10695

16. Nucleoside triphosphate pyrophosphorylase (dttp) (NTPP7), EC 3.6.1.19, 3.6.1.9
   DTTP + H2O → DTMP + H+ + Diphosphate  (default)
   Genes: I6I73_03180 or I6I73_04775

17. 5'-nucleotidase (dTMP) (NTD5), EC 3.1.3.35, 3.1.3.5, 3.1.3.89
   DTMP + H2O → Phosphate + Thymidine  (default)
   Genes: I6I73_07715

18. Thymidine phosphorylase (TMDPP), EC 2.4.2.2, 2.4.2.4
   Phosphate + Thymidine ⇌ 2-Deoxy-D-ribose 1-phosphate + Thymine  (default)

19. Thymidylate synthase (FAD dependent) (TMDS3), EC 2.1.1.148
   DUMP + H+ + 5,10-Methylenetetrahydrofolate + NADPH → DTMP + NADP+ + 5,6,7,8-Tetrahydrofolate  (default)
   Genes: I6I73_00005

20. Nucleoside-diphosphate kinase (ATP:dUDP) (NDPK6), EC 2.7.4.6
   ATP + DUDP ⇌ ADP + DUTP  (default)
   Genes: I6I73_10695

21. Nucleoside triphosphate pyrophosphorylase (dctp) (NTPP3), EC 3.6.1.12, 3.6.1.65, 3.6.1.9
   DCTP + H2O → DCMP + H+ + Diphosphate  (default)
   Genes: I6I73_01895 or I6I73_02630 or I6I73_03180

22. Nucleoside triphosphate pyrophosphorylase (ctp) (NTPP4), EC 3.6.1.65, 3.6.1.8, 3.6.1.9
   CTP + H2O → CMP + H+ + Diphosphate  (default)
   Genes: I6I73_01895 or I6I73_02630 or I6I73_03180

23. Ribonucleoside triphosphate reductase  CTP (RNTR3), EC 1.17.4.2
   CTP + Reduced thioredoxin → DCTP + H2O + Oxidized thioredoxin  (default)
   Genes: I6I73_10005 or I6I73_05740

24. 5-Methylcytosine aminohydrolase (MCSNAH), EC 3.5.4.1
   5-Methylcytosine + H2O + H+ → Ammonium + Thymine  (default)
   Genes: I6I73_06895

25. Nucleoside-diphosphate kinase (ATP:UDP) (NDPK2), EC 2.7.4.6
   ATP + UDP ⇌ ADP + UTP  (default)
   Genes: I6I73_10695

26. CTP synthase  NH3 (CTPS1), EC 6.3.4.2
   ATP + Ammonium + UTP → ADP + CTP + 2 H+ + Phosphate  (default)
   Genes: I6I73_11390

27. CTP synthase (glutamine) (CTPS2), EC 6.3.4.2
   ATP + L-Glutamine + H2O + UTP → ADP + CTP + L-Glutamate + 2 H+ + Phosphate  (default)
   Genes: I6I73_11390

28. Nucleoside triphosphate pyrophosphorylase (utp) (NTPP8), EC 3.6.1.8, 3.6.1.9
   H2O + UTP → H+ + Diphosphate + UMP  (default)
   Genes: I6I73_03180 or I6I73_04775

29. 5'-nucleotidase (UMP) (NTD2), EC 3.1.3.5
   H2O + UMP → Phosphate + Uridine  (default)
   Genes: I6I73_07715 or I6I73_11245

30. Uridine hydrolase (URIH), EC 3.2.2.3
   H2O + Uridine → D-Ribose + Uracil  (default)
   Genes: I6I73_12335

31. Uracil phosphoribosyltransferase (UPPRT), EC 2.4.2.9
   5-Phospho-alpha-D-ribose 1-diphosphate + Uracil → Diphosphate + UMP  (default)
   Genes: I6I73_01810 or I6I73_04875

32. UMP kinase (UMPK), EC 2.7.4.14, 2.7.4.22, 2.7.4.4
   ATP + UMP ⇌ ADP + UDP  (default)
   Genes: I6I73_12170 and I6I73_01150

33. Ribonucleoside triphosphate reductase  UTP (RNTR4), EC 1.17.4.2
   Reduced thioredoxin + UTP → DUTP + H2O + Oxidized thioredoxin  (default)
   Genes: I6I73_10005 or I6I73_05740

34. 5'-nucleotidase (CMP) (NTD4), EC 3.1.3.5, 3.1.3.91
   CMP + H2O → Cytidine + Phosphate  (default)
   Genes: I6I73_11245

35. Cytidine hydrolase (CYTDH), EC 3.2.2.3, 3.2.2.8
   Cytidine + H2O → Cytosine + D-Ribose  (default)
   Genes: I6I73_12335

36. Cytosine deaminase (CSND), EC 3.5.4.1
   Cytosine + H2O + H+ → Ammonium + Uracil  (default)
   Genes: I6I73_06895

37. Orotidine-5'-phosphate decarboxylase (OMPDC), EC 4.1.1.23
   H+ + Orotidine 5'-phosphate → CO2 + UMP  (default)
   Genes: I6I73_01785

38. Orotate phosphoribosyltransferase (ORPT), EC 2.4.2.10
   Orotidine 5'-phosphate + Diphosphate ⇌ Orotate + 5-Phospho-alpha-D-ribose 1-diphosphate  (default)
   Genes: I6I73_09185

39. Ribonucleoside-diphosphate reductase (UDP) (RNDR4), EC 1.17.4.1
   Reduced thioredoxin + UDP → DUDP + H2O + Oxidized thioredoxin  (default)
   Genes: I6I73_07905 or I6I73_08535 or I6I73_10005 or I6I73_10590 or I6I73_10600 or (I6I73_10010 and I6I73_10020) or (I6I73_10010 and I6I73_10590)